A KEGG ortholog group

This ortholog is meiosis initiator protein.
KEGG ortholog K29221
Symbol: MEIOSIN
